NAA10
Organism: Homo sapiens
Modification: acetylation
Protein name: N-alpha-acetyltransferase 10

Substrates and sites (the sources may list a subunit or partner of the modifying enzyme):
HIF1A: Lys532 [HPRD; PMID 12464182]